Cyp2c39, cytochrome P450, family 2, subfamily c, polypeptide 39 (Mus musculus)

Lipid-related gene in the LIPID MAPS Proteome Database (LMP002612). Gene ID 13098. UniProt P56656.

Synonyms: CYPIIC39
Alternate names: cytochrome P450 2C39; cytochrome P450, 2c39
Map Location: 19 C3 19
EC Number: 1.14.14.1
Catalytic Activity: RH + reduced flavoprotein + O(2) = ROH + oxidized flavoprotein + H(2)O.
Cofactor: Name=heme; Xref=ChEBI:CHEBI:30413; Evidence={ECO:0000250};
Function: Metabolizes arachidonic acid to produce 14,15-cis- epoxyeicosatrienoic acid (EET).
Induction: P450 can be induced to high levels in liver and other tissues by various foreign compounds, including drugs, pesticides, and carcinogens.
Similarity: Belongs to the cytochrome P450 family. {ECO:0000305}.
Subcellular Location: Endoplasmic reticulum membrane; Peripheral membrane protein. Microsome membrane; Peripheral membrane protein.
Tissue Specificity: Liver.
KEGG pathways: Chemical carcinogenesis; Inflammatory mediator regulation of TRP channels; Serotonergic synapse; Steroid hormone biosynthesis
GO function: heme binding (IEA); iron ion binding (IEA)
GO component: endoplasmic reticulum (IEA); membrane (IEA); Faromatase activity (IEA)
Domains: Cytochrome P450; Cytochrome P450, conserved site; Cytochrome P450, E-class, group I